# Pyridoxine 5'-phosphate synthase (pdxJ, b2564, UniProt P0A794); also called PNP synthase

Organism: Escherichia coli K-12 MG1655
EC: 2.6.99.2
Location: Cytoplasm
General function: Involved in catalytic activity
Specific function: Catalyzes the complicated ring closure reaction between the two acyclic compounds 1-deoxy-D-xylulose-5-phosphate (DXP) and 3-amino-2-oxopropyl phosphate (1-amino-acetone-3-phosphate or AAP) to form pyridoxine 5'-phosphate (PNP) and inorganic phosphate

## Reactions
1-Deoxy-D-xylulose 5-phosphate + 2-Amino-3-phosphonopropionic acid => Pyridoxine 5'-phosphate + Phosphate + Hydrogen ion + 2 Water

## Metabolites
1-Deoxy-D-xylulose 5-phosphate; 3-Amino-2-oxopropyl phosphate; Carbon dioxide; Hydrogen ion; Inorganic phosphate; NAD; NADH; O-Phospho-4-hydroxy-L-threonine; Phosphate; Pyridoxine 5'-phosphate; Water

## Gene Ontology
Component: cell part; cytoplasm; intracellular part
Function: catalytic activity
Process: metabolic process; pyridoxine biosynthetic process; pyridoxine metabolic process; small molecule metabolic process; vitamin B6 metabolic process; vitamin metabolic process; water-soluble vitamin metabolic process

## References
PMID 9278503, PMID 11286891, PMID 10944349, PMID 12686115, PMID 12206776, PMID 16738553, PMID 10225425, PMID 1537800, PMID 8636054, PMID 1537799, PMID 12269807